MNXR205611: reaction in the MetaNetX namespace

Reaction: all-trans-4-hydroxyretinoate + O2 + NADPH = NADP(+) + all-trans-4-oxoretinoate + H2O
Not balanced or not checked.
Compounds:
- all-trans-4-hydroxyretinoate (MNXM1107685; chebi:134178), C20H27O3, charge -1, SMILES CC1=C(/C=C/C(C)=C/C=C/C(C)=C/C(=O)[O-])C(C)(C)CCC1O
- O2 (MNXM735438; chebi:15379), O2, charge 0, SMILES O=O
- NADPH (MNXM738702; chebi:57783), C21H26N7O17P3, charge -4, SMILES NC(=O)C1=CN([C@@H]2O[C@H](COP(=O)([O-])OP(=O)([O-])OC[C@H]3O[C@@H](N4C=NC5=C4N=CN=C5N)[C@H](OP(=O)([O-])[O-])[C@@H]3O)[C@@H](O)[C@H]2O)C=CC1
- NADP(+) (MNXM5; chebi:58349), C21H25N7O17P3, charge -3, SMILES NC(=O)C1=CC=C[N+]([C@@H]2O[C@H](COP(=O)([O-])OP(=O)([O-])OC[C@H]3O[C@@H](N4C=NC5=C4N=CN=C5N)[C@H](OP(=O)([O-])[O-])[C@@H]3O)[C@@H](O)[C@H]2O)=C1
- all-trans-4-oxoretinoate (MNXM6902; chebi:134186), C20H25O3, charge -1, SMILES CC1=C(/C=C/C(C)=C/C=C/C(C)=C/C(=O)[O-])C(C)(C)CCC1=O
- H2O (WATER; mnx:WATER), H2O, charge 0, SMILES [H]O[H]

The same reaction in each source database:
- VMH HMR_6703: O2 + Nicotinamide adenine dinucleotide phosphate - reduced + 4-Hydroxyretinoic acid => Water + h + Nicotinamide adenine dinucleotide phosphate + 4-oxo-Retinoic acid
